Pathway figure: Notch‐1 signaling promotes reattachment of suspended cancer cells by cdc42‐dependent microtentacles formation
Paper: Notch‐1 signaling promotes reattachment of suspended cancer cells by cdc42‐dependent microtentacles formation. Ping Li, et al. Cancer Sci. 2021 Dec;112(12):4894-4908. PMC8645759, F8
Automatic matches of the figure's words to Homo sapiens gene names (unchecked): NOTCH1, CDC42, HDAC6

Caption: Schematic illustration of Notch‐1 activation and the downstream signaling pathway for McTNs formation of suspended cancer cells. Notch‐1 signaling triggers Cdc42‐mediated McTNs formation to facilitate suspended cancer cells reattachment. The activation of Notch‐1 signaling increased the polymerization of microtubule by the Cdc42/HDAC6 pathway as well as suppressed the actomyosin by Cdc42/MLC pathway, thereby promote the McTNs formation and cell reattachment. By this co ordination regulation, Notch‐1 signaling plays a critical role in the balance between the outward extension of microtubules and inward contractility of actin in McTNs formation
